The Ammonium Transporter Channel (Amt) Family (TC 1.A.11)
=========================================================

Transporter Classification Database family. Class 1: Channels/Pores; subclass 1.A: α-Type Channels. 45 transport systems.

1.A.11.1.1  Ammonia transporter and regulatory sensor, AmtB (Blauwkamp and Ninfa, 2003; Khademi et al., 2004). It has a cleavable N-terminal signal peptide, and while Amt proteins in Gram-negative bacteria appear to utilize a signal peptide, the homologous proteins in Gram-positive organisms do not (Thornton et al. 2006).
  Example: AmtB of E. coli (P69681) [Bacteria]
  Substrates: ammonium, ammonia
  Protein: amtB (P69681) - Ammonium transporter AmtB - Escherichia coli (strain K12) - 12 TMS - Cell inner membrane / Multi-pass membrane protein
  Structures: 1U77, 1U7C, 1U7G, 1XQE, 1XQF, 2NMR, 2NOP, 2NOW, 2NPC, 2NPD, 2NPE, 2NPG, 2NPJ, 2NPK, 2NS1, 2NUU, 3C1G, 3C1H, 3C1I, 3C1J, 4nh2, 6B21
  PMIDs: 8843440, 9278503, 16738553, 1645722, 7984428, 10931328, 10637624, 12023896, 15919996, 15563598, 15361618
  Pfam: PF00909

1.A.11.1.2  High affinity ammonia/methylammonia uptake carrier, Amt1 or AmtA (Walter et al., 2008)BacteriaAmt1 of Corynebacterium glutamicum (P54146)
  Substrates: ammonia, methylamine
  Protein: amt (P54146) - Ammonium transporter - Corynebacterium glutamicum (strain ATCC 13032 / DSM 20300 / JCM 1318 / BCRC 11384 / CCUG 27702 / LMG 3730 / NBRC 12168 / NCIMB 10025 / NRRL B-2784 / 534) - 11 TMS - Cell membrane / Multi-pass membrane protein
  PMIDs: 8621394, 12948626, 2666264
  Pfam: PF00909

1.A.11.1.3  Low affinity (KM > 3mM) ammonia uptake carrier, AmtB (Walter et al., 2008)BacteriaAmtB of Corynebacterium glutamicum (Q79VF1)
  Substrates: ammonia
  Protein: Q79VF1 - Ammonia permeases aka AmtB - Corynebacterium glutamicum (Brevibacterium flavum) - 11 TMS - Cell membrane / Multi-pass membrane protein
  PMIDs: 12948626, 10227160
  Pfam: PF00909

1.A.11.1.4  Ammonia channel protein, AmtB (forms a ternary complex with the trimeric PII protein, GlnZ (AAG10012) and the nitrogenous regulatory glycohydrolase enzyme, DraG, causing DraG sequestration and N2ase regulation (Huergo et al., 2007)BacteriaAmtB of Azospirillum brasilense (P70731)
  Substrates: ammonia
  Protein: O67997 - AmtB - Azospirillum brasilense - 12 TMS - Mitochondrion membrane / Multi-pass membrane protein
  PMIDs: 9573149
  Pfam: PF00909

1.A.11.1.5  Ammonia channel (Ammonia transporter)BacteriaAmt of Aquifex aeolicus
  Substrates: ammonia
  Protein: amt (O66515) - Ammonium transporter - Aquifex aeolicus (strain VF5) - 12 TMS - Cell membrane / Multi-pass membrane protein
  PMIDs: 9537320, 15361618
  Pfam: PF00909

1.A.11.1.6  Trimeric ammonia channel protein, Amt-1 (391 aas)ArchaeaAmt-1 of Archaeoglobus fulgidus (O29285)
  Protein: amt1 (O29285) - Ammonium transporter Amt1 - Archaeoglobus fulgidus (strain ATCC 49558 / DSM 4304 / JCM 9628 / NBRC 100126 / VC-16) - 11 TMS - Secreted
  Structures: 2B2F, 2B2H, 2B2I, 2B2J
  PMIDs: 9389475
  Pfam: PF00909

1.A.11.1.7  The ammonium transporter channel, AmtA (regulates NH3 homeostasis during growth and development (Yoshino et al., 2007). Slime moldsAmtA of Dictyostelium discoideum (Q9BLG4)
  Protein: amtA (Q9BLG4) - Ammonium transporter 1 - Dictyostelium discoideum (Social amoeba) - 11 TMS - Cell membrane / Multi-pass membrane protein
  PMIDs: 17951519, 12097910, 15875012, 14686953, 16835443, 19108721
  Pfam: PF00909

1.A.11.1.8  AMT of 514 aas and 11 TMSs. Trypanosoma cruzi, the etiologic agent of Chagas disease, undergoes drastic metabolic changes when it transits between a vector and mammalian hosts. Amino acid catabolism leads to the production of NH4+, which must be detoxified. Cruz-Bustos et al. 2018 identified an intracellular ammonium transporter of T. cruzi (TcAMT) that localizes to acidic compartments (reservosomes, lysosomes). TcAMT possesses all conserved and functionally important residues that form the pore in other ammonium transporters. Functional expression in Xenopus oocytes followed by a two-electrode voltage clamp showed an inward current that is NH4+ dependent at a resting membrane potential lower than -120 mV and is not pH dependent, suggesting that TcAMT is an NH4+or NH3/H+ transporter. Ablation of TcAMT resulted in defects in epimastigote and amastigote replication, differentiation, and resistance to starvation and osmotic stress (Cruz-Bustos et al. 2018).
  Example: Amt of Trypanosoma cruzi
  Substrates: ammonium
  Protein: Q4DC59 - Ammonium transporter - Trypanosoma cruzi (strain CL Brener) - 11 TMS - Membrane / Multi-pass membrane protein

1.A.11.1.9  Ammonium transporter, NrgA, of 411 aas and 11 TMSs. The nrgA gene is co-transcribed with the glnB gene, and may play a role in molecular export and biofilm formation (Ardin et al. 2014).
  Example: NrgA of Streptococcus mutans
  Substrates: ammonium
  Protein: Q8DSV1 - Ammonium transporter - Streptococcus mutans serotype c (strain ATCC 700610 / UA159) - 11 TMS - Membrane / Multi-pass membrane protein

1.A.11.1.10  AmtB1 of 403 aas and 11 (or 12) TMSs.
  Example: AmtB1 of Stutzerimonas stutzeri (Pseudomonas stutzeri)
  Substrates: ammonia
  Protein: AEJ03821.1 - AmtB1 - Stutzerimonas stutzeri - 11 TMS

1.A.11.2.1  High-affinity electrogenic ammonia/methylammonia transporter (allosterically activated by the C-terminus (Loqué et al., 2009). NH4+ is stable in the AmtB pore, reaching a binding site from which it can spontaneously transfer a proton to a pore-lining histidine residue (His168). The substrate diffuses down the pore in the form of NH3, while the proton is cotransported through a highly conserved hydrogen-bonded His168-His318 pair (Wang et al. 2012).
  Example: Amt1 of Arabidopsis thaliana (P54144) [Plants]
  Substrates: ammonia, methylamine
  Protein: AMT1-1 (P54144) - Ammonium transporter 1 member 1 - Arabidopsis thaliana (Mouse-ear cress) - 11 TMS - Cell membrane / Multi-pass membrane protein
  PMIDs: 8062823, 10617198, 14593172, 10330477, 12427993, 12481062, 15308754, 16806203, 16917981, 17026539, 17869214, 17317660, 17085512, 17172286, 18433157, 19245862, 19376835
  Pfam: PF00909

1.A.11.2.2  Ammonia-specific uptake carrier, Amt2. For AMT2 from Arabidopsis thaliana NH4+ is the recruited substrate, but the uncharged form NH3 is conducted. AtAMT2 partially co-localizes with electrogenic AMTs and conducts methylamine with low affinity (Neuhäuser et al., 2009). This may explain the different capacities of AMTs to accumulate ammonium in the plant cell.
  Example: Amt2 of Arabidopsis thaliana [Plants]
  Substrates: ammonia
  Protein: AMT2 (Q9M6N7) - Ammonium transporter 2 - Arabidopsis thaliana (Mouse-ear cress) - 11 TMS - Cell membrane / Multi-pass membrane protein
  PMIDs: 10675553, 10617197, 14993207, 12481062
  Pfam: PF00909

1.A.11.2.3  High-affinity ammonia/methylammonia transporter, Amt1(Paz-Yepes et al., 2007)CyanobacteriaAmt1 of Synechococcus elongatus sp. PCC7942 (Q93IP6)
  Substrates: ammonia, methylamine
  Protein: Q93IP6 - Ammonium/methylammonium permease aka Amt1 - Synechococcus sp. (strain PCC 7942) (Anacystis nidulans R2) - 12 TMS - Cytoplasmic vesicle / Single-pass type IV membrane protein
  Pfam: PF00909

1.A.11.2.4  High-affinity ammonia/methylammonia transporter, LeAMT1;1. The ammonium transporter 1 (AMT1) gene family in tomato (Solanum lycopersicum L.) and individual members of the family exhibit different physiological and expression patterns under drought and salt stress conditions (Filiz and Akbudak 2020).
  Example: LeAMT1;1 of Lycopersicon esculentum (P58905) [Plants]
  Substrates: ammonia, methylamine
  Protein: AMT1-1 (P58905) - Ammonium transporter 1 member 1 - Solanum lycopersicum (Tomato) (Lycopersicon esculentum) - 11 TMS - Membrane / Multi-pass membrane protein
  PMIDs: 8755617, 10743657
  Pfam: PF00909

1.A.11.2.5  Ammonium/methyl ammonium uptake permease, AmtB (may need AmtB to concentrate [14C]methyl ammonium (Paz-Yepes et al., 2007))
  Example: AmtB of Synechococcus sp CC9311 (Q0IDE4) [Cyanobacteria]
  Substrates: ammonium, tetramethylammonium
  Protein: Q0IDE4 - Ammonium transporter aka Amt - Synechococcus sp. (strain CC9311) - 12 TMS - Cell membrane
  PMIDs: 16938853
  Pfam: PF00909

1.A.11.2.6  Pollen-specific, plasma membrane, high affinity (17μM) ammonium uptake transporter, Amt1;4 (Yuan et al., 2009) (most similar to 1.A.11.2.1).
  Example: Amt1;4 of Arabidopsis thaliana (Q9SVT8) [Plants]
  Substrates: ammonium
  Protein: AMT1-4 (Q9SVT8) - Ammonium transporter 1 member 4 - Arabidopsis thaliana (Mouse-ear cress) - 12 TMS - Cell membrane / Multi-pass membrane protein
  PMIDs: 10617198, 19073648
  Pfam: PF00909

1.A.11.2.7  Amt2 NH4+/CH3-NH3+ transporter, subject to allosteric activation by a C-terminal region (Loqué et al., 2009).
  Example: Amt2 of Archaeoglobus fulgidus (O28528) [Archaea]
  Substrates: ammonium, tetramethylammonium
  Protein: amt2 (O28528) - Ammonium transporter Amt2 - Archaeoglobus fulgidus (strain ATCC 49558 / DSM 4304 / JCM 9628 / NBRC 100126 / VC-16) - 12 TMS - Cell inner membrane / Multi-pass membrane protein
  PMIDs: 9389475
  Pfam: PF00909

1.A.11.2.8  Amt1;1, a proposed NH4+:H+ sumporter (Ortiz-Ramirez et al., 2011)
  Example: Amt1;1 of Phaseolus vulgaris (E2CWJ2) [Plants]
  Substrates: hydron, ammonium
  Protein: E2CWJ2 - AMT1;1 ammonium/proton co-transporter - Phaseolus vulgaris (Kidney bean) - 11 TMS
  Pfam: PF00909

1.A.11.2.9  Ammonium transporter 2, AmtB
  Example: AmtB of Dictyostelium discoideum [Amoeba]
  Substrates: ammonium
  Protein: amtB (Q9BLG3) - Ammonium transporter 2 - Dictyostelium discoideum (Social amoeba) - 11 TMS - Cell membrane / Multi-pass membrane protein
  PMIDs: 17951519, 15875012, 14686953, 19108721
  Pfam: PF00909

1.A.11.2.10  Putative ammonium transporter 2Wormamt-2 of Caenorhabditis elegans
  Substrates: ammonium
  Protein: amt-2 (Q20605) - Putative ammonium transporter 2 - Caenorhabditis elegans - 11 TMS - Membrane / Multi-pass membrane protein
  PMIDs: 9851916, 17608836
  Pfam: PF00909

1.A.11.2.11  Ammonium transporter, AmtB or Amt1 of 463 aas and 9 TMSs. Regulated by direct interaction with GlnK (Pedro-Roig et al. 2013).
  Example: AmtB of Haloferax mediterranei (Halobacterium mediterranei)
  Substrates: ammonium
  Protein: amt1 (B8ZYW2) - Ammonium transporter Amt1 - Haloferax mediterranei (strain ATCC 33500 / DSM 1411 / JCM 8866 / NBRC 14739 / NCIMB 2177 / R-4) (Halobacterium mediterranei) - 9 TMS

1.A.11.2.12  Ammonium uptake transporter, Amt1 of 458 aas and 11 TMSs. 62% identical to Amt1 of Pyropia yezoensis (Rhodophyta) which is 483 aas long with 11 TMSs and is induced by nitrogen deficiency (Kakinuma et al. 2016).
  Example: Amt1 of Chondrus crispus (Carrageen Irish moss) (Polymorpha crispa)
  Substrates: ammonium
  Protein: CHC_T00000615001 (R7QP87) - Uncharacterized protein - Chondrus crispus (Carrageen Irish moss) - 10 TMS

1.A.11.2.13  High affinity (~50 mμM) ammonium transporter, Amt1.3 of 498 aas and 10 TMSs (Loqué et al. 2006). The tobacco orthologue, of 464 aas and 10 TMSs, NtAMT1.3, is present in roots and leaves and faciltates NH4+ entry. It is up regulated upon nitrogen starvation (Fan et al. 2017).
  Example: Ant1.3 of Arabidopsis thaliana (Mouse-ear cress)
  Protein: AMT1-3 (Q9SQH9) - Ammonium transporter 1 member 3 - Arabidopsis thaliana (Mouse-ear cress) - 11 TMS - Cell membrane / Multi-pass membrane protein

1.A.11.2.14  Putative ammonia/ammonium transporter of 439 aas and 11 TMSs.
  Example: NH3 transporter of Ostreococcus tauri virus RT-2011
  Substrates: ammonium ion
  Protein: AFC35023.1 - hypothetical protein OtV6_115c - Ostreococcus tauri virus RT-2011 - 11 TMS

1.A.11.2.15  Ammonium transporter 3 of 506 aas and 11 TMSs. Symbiotic cnidarians such as corals and anemones form highly productive and biodiverse coral reef ecosystems in nutrient-poor ocean environments, a phenomenon known as Darwin's paradox (Cui et al. 2023). Using the sea anemone Aiptasia, we show that during symbiosis, the increased availability of glucose and the presence of the algae jointly induce the coordinated up-regulation and relocalization of glucose and ammonium transporters. These molecular responses are critical to support symbiont functioning and organism-wide nitrogen assimilation through glutamine synthetase/glutamate synthase-mediated amino acid biosynthesis (Cui et al. 2023).
  Example: Amt of Exaiptasia diaphana
  Substrates: ammonium, ammonia
  Protein: KXJ25961.1 - putative ammonium transporter 3 - Exaiptasia diaphana - 11 TMS

1.A.11.2.16  Ammonium transporter, Amt2.4 of 480 aas and 11 TMSs. The ammonium transporter, LjAMT2;4 has been characterized during Lotus japonicus symbiosis with Rhizobia and arbuscular mycorrhizal fungi (Xie et al. 2025).
  Example: Amt2.4 of Medicago tribulides
  Substrates: ammonium, ammonia
  Protein: AMT2-4 (G7L1W7) - Ammonium transporter 2 member 4 - Medicago truncatula (Barrel medic) (Medicago tribuloides) - 11 TMS - Cell membrane / Multi-pass membrane protein

1.A.11.3.1  Low-affinity ammonia transporter, Mep1 (Has a pair of conserved his/glu residues; Boeckstaens et al., 2008)YeastMep1 of Saccharomyces cerevisiae (P40260)
  Substrates: ammonia
  Protein: MEP1 (P40260) - Ammonium transporter MEP1 - Saccharomyces cerevisiae (strain ATCC 204508 / S288c) (Baker's yeast) - 11 TMS - Membrane / Multi-pass membrane protein
  PMIDs: 8062822, 9046098, 9169869, 9234685, 11486013, 16847258
  Pfam: PF00909

1.A.11.3.2  High-affinity ammonia transporter and sensor, Mep2 (also an NH4+ sensor) (Javelle et al., 2003a; Rutherford et al., 2008) (has a pair of conserved his/his residues; mutation to his/glu as in Mep1 leads to uncoupling of transport and sensor functions (Boeckstaens et al., 2008))YeastMep2 of Saccharomyces cerevisiae (P41948)
  Substrates: ammonia
  Protein: MEP2 (P41948) - Ammonium transporter MEP2 - Saccharomyces cerevisiae (strain ATCC 204508 / S288c) (Baker's yeast) - 11 TMS - Membrane / Multi-pass membrane protein
  Structures: 5aex
  PMIDs: 9234685, 8619318, 9169873, 9482721, 11069679, 11486013, 16847258
  Pfam: PF00909

1.A.11.3.3  High affinity ammonia/methylamine transporter, Amt1 (may also serve as a sensor) (Javelle et al., 2003b)FungiAmt1 of Hebeloma cylindrosporum (Q8NKD5)
  Substrates: ammonia, methylamine
  Protein: Q8NKD5 - Ammonium transporter aka Amt1 - Hebeloma cylindrosporum - 11 TMS - Membrane / Multi-pass membrane protein
  PMIDs: 12519192
  Pfam: PF00909

1.A.11.3.4  Low affinity ammonia transporter, Amt2 (Javelle et al., 2001, 2003b)FungiAmt2 of Hebeloma cylindrosporum (Q96UY0)
  Substrates: ammonia
  Protein: Q96UY0 - Ammonium transporter aka Amt2 - Hebeloma cylindrosporum - 11 TMS - Membrane / Multi-pass membrane protein
  PMIDs: 11576535
  Pfam: PF00909

1.A.11.3.5  The Mep2 ammonium transporter 60% identical to the S. cerevisiae Mep2 (1.A.11.3.2). (Distinct residues mediate transport and signaling; Dabas et al., 2009).
  Example: Mep2 of Candida albicans (Q59UP8) [Yeast]
  Substrates: ammonium
  Protein: MEP2 (Q59UP8) - Putative uncharacterized protein MEP2 - Candida albicans (Yeast) - 11 TMS - Cell membrane / Multi-pass membrane protein
  Structures: 5AEZ, 5AF1, 5AH3, 5AID, 5FUF, 6EJ6, 6EJH
  PMIDs: 15123810
  Pfam: PF00909

1.A.11.4.1  Rhesus (Rh) type C glycoprotein NH3/NH4+ transporter, RhCG (also called tumor-related protein DRC2) (Bakouh et al., 2004; Worrell et al., 2007). Zidi-Yahiaoui et al. (2009) have described characteristics of the pore/vestibule. The structure is known to 2.1 Å resolution (Gruswitz et al., 2010). Each monomer contains 12 transmembrane helices, one more than in the bacterial homologs. Reconstituted into proteoliposomes, RhCG conducts NH3 to raise the internal pH. Models of the erythrocyte Rh complex based on the RhCG structure suggest that the erythrocytic Rh complex is composed of stochastically assembled heterotrimers of RhAG, RhD, and RhCE (Gruswitz et al., 2010). Rh proteins also transport CO2 (Michenkova et al. 2021).
  Example: RhCG of Homo sapiens (Q9UBD6) [Animals]
  Substrates: ammonium, ammonia, carbon dioxide
  Protein: RHCG (Q9UBD6) - Ammonium transporter Rh type C - Homo sapiens (Human) - 11 TMS - Apical cell membrane / Multi-pass membrane protein
  Structures: 3HD6
  OMIM: 605381
  PMIDs: 10852913, 12204676, 15489334, 11062476, 14761968, 15929723, 16477434, 16580862
  Pfam: PF00909

1.A.11.4.2  Rhesus (Rh) type B glycoprotein NH3/NH4+ transporter, RhBG (~50% identical to type C) (Lopez et al., 2005; Worrell et al., 2008). Electrogenic NH4+ transport is stimulated by alkaline pH(out) but inhibited by acidic pH(out) (Nakhoul et al., 2010). It is regulated by Wnt/β-catenin signalling, a pathway frequently deregulated in many cancers and associated with tumorigenesis (Merhi et al. 2015). Rh proteins also transport CO2 (Michenkova et al. 2021). Rhesus blood group-associated B glycoprotein (RhBG) initiates downstream signaling and functional responses by activating NFκB (Mishra et al. 2024). RhBG interacts with myeloid differentiation primary response-88 (MyD88) to initiate an intracellular signaling cascade that culminates in activation of NFκB (Mishra et al. 2024). The conserved cytosolic J-domain of the RhBG protein interacts with the Toll-interleukin-1 receptor (TIR) domain of MyD88. Decoupling transport and signaling functions apparently occurs.
  Example: RhBG of Homo sapiens (Q9H310) [Animals]
  Substrates: ammonium, ammonia, carbon dioxide
  Protein: RHBG (Q9H310) - Ammonium transporter Rh type B - Homo sapiens (Human) - 12 TMS - Basolateral cell membrane / Multi-pass membrane protein
  OMIM: 607079
  PMIDs: 11024028, 14702039, 16710414, 15489334, 15284342, 15929723, 15611082
  Pfam: PF00909

1.A.11.4.3  Rhesus (Rh) complex (tetramer: RhAG2, RhCE1, RhD1) of 409 aas and 12 TMSs. Exports ammonia from human red blood cells (Conroy et al., 2005). RhAG is also called RH50. RhAG variants (I61R, F65S), associated with overhydrated hereditary stomatocytosis (OHSt), a disease affecting erythrocytes, are alterred for bidirectional ammonium transport (Deschuyteneer et al. 2013). The system transports ammonia, methylammonia, ethylammonia, fluoroethylamine and CO2 Michenkova et al. 202119F-fluoroethylamine has been used to study rapid transport as its NMR spectra are different inside and outside of human red blook cells (Szekely et al. 2006).
  Example: The RhAG/RhCE/RhD, complex of Homo sapiens RhAG (Q02094) RhCE (P18577) RhD (Q02161) [Animals]
  Substrates: ammonium, methylamine, ethylamine, carbon dioxide
  Proteins: RHCE (P18577) - Blood group Rh(CE) polypeptide - Homo sapiens (Human) - 12 TMS - Membrane / Multi-pass membrane protein; RHAG (Q02094) - Ammonium transporter Rh type A - Homo sapiens (Human) - 10 TMS - Membrane / Multi-pass membrane protein; RHD (Q02161) - Blood group Rh(D) polypeptide - Homo sapiens (Human) - 12 TMS - Membrane / Multi-pass membrane protein
  OMIM: 111680, 111690, 111700, 180297, 268150
  PMIDs: 1438298, 1379850, 8329718, 7916743, 8180407, 7606008, 8080999, 16710414, 3146980, 3131772, 3135863, 1898705, 7741145, 16959974, 2123099, 1696722, 11380456, 11724987, 12393640, 15489334, 8188244, 7789951, 8117271, 11902138, 8220426, 1417776, 9442063, 14702039, 14574404, 9473510, 11062476, 11861637, 14966114, 8563755, 9454778, 9716608, 10467273
  Pfam: PF00909

1.A.11.4.4  The RH50 NH3 channel (most like human Rh proteins TC# 1.A.11.4.1 and 2; 36-38% identity) (Cherif-Zahar et al., 2007). The Rh CO2 channel protein (3-D structure ± CO2 available) (3B9Z_A; 3B9Y_A) (Li et al., 2007; Lupo et al., 2007) (also transports methyl ammonia) (Weidinger et al., 2007).
  Example: RH50 of Nitrosomonas europaea (Q82X47) [Gram-negative bacteria]
  Substrates: ammonia, methylamine, carbon dioxide
  Protein: ACW2AQ_RS02295 (Q82X47) - Ammonium transporter family - Nitrosomonas europaea - 12 TMS - Secreted
  Structures: 3B9W, 3B9Y, 3B9Z, 3BHS
  PMIDs: 12700255, 16227429
  Pfam: PF00909

1.A.11.4.5  Kidney rhesus glycoprotein p2 (Rhp 2). Transports NH3, methylammonium and CO2 (Nakada et al., 2010; Michenkova et al. 2021).
  Example: Rhp2 of Triakis scyllium (D0VX38) [Animals]
  Substrates: tetramethylammonium, ammonia, carbon dioxide
  Protein: D0VX38 - Rhesus glycoprotein p2 - Triakis scyllium (Leopard shark) - 11 TMS
  PMIDs: 19926789
  Pfam: PF00909

1.A.11.4.6  Rhesus-like glycoprotein A (Rh50-like protein RhgA). Transports NH3 and CO2 (Michenkova et al. 2021).
  Example: RhgA of Dictyostelium discoideum [Amoeba]
  Substrates: ammonia, carbon dioxide
  Protein: rhgA (Q9NIV0) - Rhesus-like glycoprotein A - Dictyostelium discoideum (Social amoeba) - 12 TMS - Contractile vacuole
  PMIDs: 10852913, 15875012, 11220631, 16478785, 17659086
  Pfam: PF00909

1.A.11.4.7  Ammonium/ammonia/CO2 transporter of 391 aas and 12 TMSs (Michenkova et al. 2021). Shows limited seqences similarity with 9.B.124.1.7 (e-5) (residues 1-5 align with residues 4 - 8 in 9.B.124.1.7).
  Example: Ammonium transporter of [Clostridium] papyrosolvens
  Substrates: ammonium, ammonia, carbon dioxide
  Protein: F1TE58 - Ammonium transporter - [Clostridium] papyrosolvens DSM 2782 - 12 TMS

1.A.11.4.8  NH3 (NH4+) and CO2 transporting Rhesus glycoprotein, Rhag, of 437 aas and 11 TMSs. Induced by ammonia exposure in the apical membrane of gill epithelia (Chen et al. 2017).
  Example: Rhag of Anabas testudineus (climbing perch)
  Substrates: ammonium, ammonia, carbon dioxide
  Protein: AIC81181 - AIC81181.1 Rh family A glycoprotein - Anabas testudineus - 9 TMS

1.A.11.4.9  NH3 (NH4+)/CO2 transporting Rhesus glycoprotein, Rhcg2, of 482 aas and 11 TMSs. Induced by ammonia exposure in the basolateral membrane of gill epithelia (Chen et al. 2017; Michenkova et al. 2021).
  Example: Rhcg2 of Anabas testudineus (climbing perch)
  Substrates: ammonium, ammonia
  Protein: AIC81184 - AIC81184.1 Rh family C glycoprotein 2 - Anabas testudineus - 11 TMS

1.A.11.4.10  RH (Rhesus) antigen-related protein, Rhr-1 or Rh1, of 463 aas and 12 TMSs. CeRh1 is abundantly expressed in all developmental stages of C. elegans, with highest levels in adults, whereas CeRh2 shows a differential and much lower expression pattern. It is required for passage throung the late stages of C. elegans embryonic development and hypodermal function (Ji et al. 2006). Transports NH3, NH4+ and CO2 (Michenkova et al. 2021).
  Example: Rhr-1 of Caenorhabditis elegans
  Substrates: ammonia, carbon dioxide
  Protein: rhr-1 (Q22947) - RH (Rhesus) antigen Related - Caenorhabditis elegans - 10 TMS

1.A.11.4.11  Rh protein of 478 aas and 11 TMSs. It is a primary contributor to ammonia/ammonium ions and CO2 excretion (Michenkova et al. 2021), and poor expression changes the expression levels of many enzymes (Si et al. 2018).
  Example: Rh protein of Portunus trituberculatus (the swimming crab)
  Substrates: ammonium, ammonia, carbon dioxide
  Protein: AHY27545.2 - Rh protein - Portunus trituberculatus - 11 TMS

1.A.11.4.12  The rhesus protein, Rhp1, of 479 aas and 11 TMSs. Reef-building corals maintain an intracellular photosymbiotic association with dinoflagellate algae. As the algae are hosted inside the symbiosome, all metabolic exchanges must take place across the symbiosome membrane. Thies et al. 2022 established that Acropora yongei Rh (ayRhp1) facilitates transmembrane NH3 and CO2 diffusion, and that it is present in the symbiosome membrane. Furthermore, ayRhp1 abundance in the symbiosome membrane was highest around midday and lowest around midnight. Probably ayRhp1 mediates a symbiosomal NH4+-trapping mechanism that promotes nitrogen delivery to algae during the day - necessary to sustain photosynthesis-and restrict nitrogen delivery at night-to keep the algae under nitrogen limitation (Thies et al. 2022).
  Example: Rhp1 of Acropora yongei
  Substrates: ammonia, carbon dioxide
  Protein: QBZ81837.1 - Rhesus protein - Acropora yongei - 11 TMS

1.A.11.5.1  Trimeric ammonia channel protein, Amt-1 (391 aas)
  Substrates: ammonia

1.A.11.5.2  The ammonium transporter channel, AmtA (regulates NH3 homeostasis during growth and development (Yoshino et al., 2007).
  Substrates: ammonium